Curated chemical-gene interactions, Comparative Toxicogenomics Database
Organism: Homo sapiens

Interactions in context:
- the compound inhibits the reaction [GSTP1 protein results in increased metabolism of 1-chloro-2,4-dinitrobenzene-glutathione conjugate] (PMID 23769903)

Compound: Flurothyl (MeSH D005481)
